triose/dihydroxyacetone kinase / FAD-AMP lyase (cyclizing)
KEGG ortholog K00863
Symbol: DAK, TKFC
EC: 2.7.1.28, 2.7.1.29, 4.6.1.15

Reactions catalysed:
ATP + Glycerone <=> ADP + Glycerone phosphate (R01011)
ATP + D-Glyceraldehyde <=> ADP + D-Glyceraldehyde 3-phosphate (R01059)

Pathways:
Fructose and mannose metabolism (map00051)
Glycerolipid metabolism (map00561)
Methane metabolism (map00680)
Metabolic pathways (map01100)
Biosynthesis of secondary metabolites (map01110)
Microbial metabolism in diverse environments (map01120)
Carbon metabolism (map01200)
RIG-I-like receptor signaling pathway (map04622)

Modules:
Formaldehyde assimilation, xylulose monophosphate pathway (M00344)

Diseases:
Triokinase and FMN cyclase deficiency syndrome (H02727)

Functional classification:
Enzymes > 2. Transferases > 2.7  Transferring phosphorus-containing groups > 2.7.1  Phosphotransferases with an alcohol group as acceptor > 2.7.1.28  triokinase
Enzymes > 2. Transferases > 2.7  Transferring phosphorus-containing groups > 2.7.1  Phosphotransferases with an alcohol group as acceptor > 2.7.1.29  glycerone kinase
Enzymes > 4. Lyases > 4.6  Phosphorus-oxygen lyases > 4.6.1  Phosphorus-oxygen lyases (only sub-subclass identified to date) > 4.6.1.15  FAD-AMP lyase (cyclizing)

Genes in model organisms:
Homo sapiens (human): TKFC
Mus musculus (house mouse): Tkfc
Caenorhabditis elegans (nematode): W02H5.8
Saccharomyces cerevisiae (budding yeast): DAK2, DAK1
Arabidopsis thaliana (thale cress): AT1G48430
Rattus norvegicus (rat): Tkfc
Danio rerio (zebrafish): tkfc
Schizosaccharomyces pombe (fission yeast): dak1, dak2

Cross-references:
COG: COG2376
GO: 0050354 0004371 0034012

References:
Rodrigues JR et al. Bifunctional homodimeric triokinase/FMN cyclase: contribution of protein domains to the activities of the human enzyme and molecular dynamics simulation of domain movements. J Biol Chem 289:10620-36 (2014) doi:10.1074/jbc.M113.525626
Cabezas A et al. Identification of human and rat FAD-AMP lyase (cyclic FMN forming) as ATP-dependent dihydroxyacetone kinases. Biochem Biophys Res Commun 338:1682-9 (2005) doi:10.1016/j.bbrc.2005.10.142
